D-myo-inositol-5-phosph metabolism

Organism: Mus musculus
Source: MouseCyc (gene list; steps from MetaCyc)

Reaction steps:
1. a 1-phosphatidyl-1D-myo-inositol 4,5-bisphosphate + H2O => a 1-phosphatidyl-1D-myo-inositol 5-phosphate + phosphate (EC 3.1.3.78; RXN-9779)
   follows step 3
2. 1-phosphatidyl-1D-myo-inositol 3,5-bisphosphate + H2O => a 1-phosphatidyl-1D-myo-inositol 5-phosphate + phosphate (EC 3.1.3.95; RXN-10958)
3. a 1-phosphatidyl-1D-myo-inositol 5-phosphate + ATP => a 1-phosphatidyl-1D-myo-inositol 4,5-bisphosphate + ADP + H+ (EC 2.7.1.149; 2.7.1.149-RXN)
   follows step 1
4. a 1-phosphatidyl-1D-myo-inositol 4,5-bisphosphate + H2O => a 1,2-diacyl-sn-glycerol + D-myo-inositol (1,4,5)-trisphosphate + H+ (EC 3.1.4.11; 3.1.4.11-RXN)

Genes (17): Plcg1, Plcb2, Plcb1, Plcd1, Plce1, Plcb3, Plcd4, Plch2, Plch1, Plcd3, Plcg2, Plcz1, Pip4k2a, Pip4k2c, Pip4k2b, Pip4p2, Pip4p1

Identifier: PWY-6367
Pathway class: Cyclitol Biosynthesis; Phospholipid Biosynthesis
Part of: superpathway of inositol phosphate compounds
Linked pathways: 1-phosphatidyl-1D-myo-inositol 3,5-bisphosphate -> 3-phosphoinositide biosynthesis; D-myo-inositol (1,4,5)-trisphosphate -> D-myo-inositol (1,4,5)-trisphosphate degradation -> D-myo-inositol (1,3,4)-trisphosphate biosynthesis
Expected taxonomic range: Eukaryota
References: PMID 12897244, 11463365, 12859901, 18774718, 11716778, 164246, 10854858, 15247229, 9367159, 12119359, 12646134, 17008356, 16365287, 11676921, 17956977

Summary (from the reference record of this pathway):
General Background

myo-Inositol-containing phospholipids play an important role in the control of cellular functions within eukaryotic cells, being part of the intracellular signal transductions pathways from various regulators, including hormones, neurotransmitters, growth factors, and serum [PMID 164246]. When these regulators interact with their receptors in cell membranes, they induce the hydrolysis of certain phosphoinositides to produce second messenger molecules.

phosphatidylinositol 5-phosphate was discovered in 1997 in mammalian fibroblasts as a source for phosphatidylinositol 4,5-bisphosphate [PMID 9367159], and is still considered the least-characterized member of the phosphoinositol family. It is believed to play a role as a regulator of membrane trafficking [PMID 18774718].

The best established pathway for the synthesis of phosphatidylinositol 5-phosphate is the dephosphorylation of 1-phosphatidyl-1D-myo-inositol 3,5-bisphosphate, catalyzed by a number of myotubularin-related phosphatases, such as MTMR3 [PMID 11676921] and MTMR14 [PMID 17008356]. Another source for the compound is the removal of the 4-phosphate group from a 1-phosphatidyl-1D-myo-inositol 4,5-bisphosphate by either of two dedicated phsphatases, encoded by TMEM55A and TMEM55B [PMID 16365287].

It has been shown that phosphatidylinositol 5-phosphate is phosphorylated to a 1-phosphatidyl-1D-myo-inositol 4,5-bisphosphate by phosphatidylinositol-5-phosphate 4-kinase, encoded by PIP4K2A [PMID 9367159]. However, the concentration of phosphatidylinositol 5-phosphate in the cell is very low (about 2% of phosphatidylinositol 4-phosphate), and thus it is unlikely that its main role is as a source of a 1-phosphatidyl-1D-myo-inositol 4,5-bisphosphate biosynthesis. However, the exact role of this compound in the cell is still unknown.
